References for The Redox-Regulated Synthetic Channel (RRSC) Family (TC 1.D.251)

Shi, L., W. Zhao, Z. Jiu, J. Guo, Q. Zhu, Y. Sun, B. Zhu, J. Chang, and P. Xin. (2024). Redox-Regulated Synthetic Channels: Enabling Reversible Ion Transport by Modulating the Ion-Permeation Pathway. Angew Chem Int Ed Engl 63: e202403667.